EC 1.5.1.7: saccharopine dehydrogenase (NAD(+), L-lysine-forming)

Reaction catalysed:
- L-saccharopine + NAD(+) + H2O = L-lysine + 2-oxoglutarate + NADH + H(+)
Other names: lysine-2-oxoglutarate reductase
Class: Oxidoreductases (EC 1.-.-.-) > Acting on the CH-NH group of donors (EC 1.5.-.-) > With NAD(+) or NADP(+) as acceptor (EC 1.5.1.-)
Rhea reactions: L-saccharopine + NAD(+) + H2O = L-lysine + 2-oxoglutarate + NADH + H(+) (RHEA:12440)
Pathways recorded on its proteins:
- Amino-acid biosynthesis; L-lysine biosynthesis via AAA pathway; L-lysine from L-alpha-aminoadipate (fungal route) (8)

Swiss-Prot proteins (8 in 8 organisms):
- Aspergillus nidulans (strain FGSC A4 / ATCC 38163 / CBS 112.46 / NRRL 194 / M139) (Emericella nidulans): lysA (Q870G1)
- Candida albicans (strain SC5314 / ATCC MYA-2876) (Yeast): LYS1 (P43065)
- Candida glabrata (strain ATCC 2001 / BCRC 20586 / JCM 3761 / NBRC 0622 / NRRL Y-65 / CBS 138) (Yeast) (Nakaseomyces glabratus): LYS1 (Q6FU27)
- Eremothecium gossypii (strain ATCC 10895 / CBS 109.51 / FGSC 9923 / NRRL Y-1056) (Yeast) (Ashbya gossypii): LYS1 (Q75BV4)
- Neurospora crassa (strain ATCC 24698 / 74-OR23-1A / CBS 708.71 / DSM 1257 / FGSC 987): lys-4 (Q7SFX6)
- Saccharomyces cerevisiae (strain ATCC 204508 / S288c) (Baker's yeast): LYS1 (P38998)
- Schizosaccharomyces pombe (strain 972 / ATCC 24843) (Fission yeast): lys3 (Q09694)
- Yarrowia lipolytica (strain CLIB 122 / E 150) (Yeast) (Candida lipolytica): LYS5 (P38997)
